CDP-abequose biosynthesis

Source: MetaCyc pathway diagram

Processes:
1. H+ + CDP-4-dehydro-3,6-dideoxy-D-glucose + NADPH => CDP-α-D-abequose + NADP+
   catalysed by: RfbJ

Identifier: PWY-5831
